KdgR regulon
Thermotoga neapolitana DSM 4359, RegPrecise 3

Biological process: Glucuronate utilization
Effector: 2-keto-3-deoxygluconate
Regulator family: IclR
Regulator locus tag: CTN_0629
Regulog: KdgR - Thermotogales
Regulator type: Transcription factor
Regulation mode: repressor
Size: 11 genes in 4 operons
Method: comparative genomics reconstruction; positions are relative to the first gene's start codon

Regulated operons:
- kdgR. Site: TGTGAAAATGATTTTCTCA at -48 (score 6.1). Genes: kdgR (CTN_0629): Predicted 2-keto-3-deoxygluconate-responsive regulator of glucuronate utilization, IclR family.
- xynA1. Site: TTTGAAAGCCTTTTTCACA at -91 (score 5.9). Genes: xynA1 (CTN_0632): Endo-1,4-beta-xylanase A precursor (EC 3.2.1.8).
- uxaC-CTN_0631. Site: TGAGAAAATCATTTTCACA at -33 (score 6.1). Genes: uxaC (CTN_0630): Uronate isomerase (EC 5.3.1.12); CTN_0631: hypothetical protein.
- CTN_0633-xtpF-xtpG-xtpK-xtpL-xtpE-aguA. Site: TGTGAAAAAGGCTTTCAAA at -191 (score 5.9). Genes: CTN_0633: Transposase, IS605 OrfB family; xtpF (CTN_0634): Xylan oligosaccharide ABC transporter, permease component 1; xtpG (CTN_0635): Xylan oligosaccharide ABC transporter, permease component 2; xtpK (CTN_0636): Xylan oligosaccharide ABC transporter, ATP-binding protein 1; xtpL (CTN_0637): Xylan oligosaccharide ABC transporter, ATP-binding protein 2; xtpE (CTN_0638): Xylan oligosaccharide ABC transporter, substrate-binding component; aguA (CTN_0639): Alpha-glucuronidase (EC 3.2.1.139).
